AMH: pathway-derived functional interactions
Reactome functional interaction network. Organism: Homo sapiens.

AMH acts on [activation] SMAD1, SMAD5, SMAD9.
AMH is acted on by [expression control] RARA, RARB, RARG.
AMH is functionally linked, without direction, to [same complex, shared input] ACVR1, AMHR2.
AMH is functionally linked, without direction, to [shared input] FKBP1A.